Mexiletine Mechanism of Action (PW126153)

Organism: Homo sapiens
Category: Drug Action

Description
Mexiletine is an oral drug used as a Type 1B antiarrhythmic drug. It is used to treat conditions including sustained ventricular tachycardia, ventricular pre-excitation and cardiac dysrhythmias. Mexiletine acts in neurons where it inhibits voltage gated sodium channels in the pre synaptic neurons. In neurons, voltage gated sodium channels allow sodium to come into the neuron triggering the depolarization phase. the potassium channels are responsible for the repolarization phase to bring the neuron back to resting potential. The action potentials created travel down the axon of the neuron and at the nerve terminal, calcium channels open, allowing calcium to enter the cell. Calcium entry causes synaptic vesicles containing neurotransmitters like glutamate to fuse with the membrane and expel the neurotransmitter into the synapse. Glutamate binds to AMPA and NMDA receptor on the post synaptic neurons where they cause excitation of the neuron. By blocking the voltage gated sodium channels, mexiletine prevents the depolarization phase, inhibiting action potential generation and the release of excitatory neurotransmitter like glutamate. Pre and post synaptic neuronal firing are therefore reduced. Mexiletine works as a “use-dependent” block. This means that it preferentially binds to channels that are being opened. In neurons that are repetitively firing, their sodium channels are being opened more often, and as a result, mexiletine is able to produce a greater block in these neurons. It also possesses some anticholinergic and local anesthetic properties. Side effects of mexiletine include nausea, vomiting, headaches, feeling dizzy, or feeling hot and flushed.

Proteins
Glutamate receptor 1 (GRIA1, P42261); Glutamate receptor 2 (GRIA2, P42262); Glutamate [NMDA] receptor subunit epsilon-1 (GRIN2A, Q12879); Glutamate [NMDA] receptor subunit zeta-1 (GRIN1, Q05586); Glutamate [NMDA] receptor subunit epsilon-3 (GRIN2C, Q14957); Glutamate [NMDA] receptor subunit epsilon-2 (GRIN2B, Q13224); Glutamate [NMDA] receptor subunit epsilon-4 (GRIN2D, O15399); Glutamate [NMDA] receptor subunit 3A (GRIN3A, Q8TCU5); Glutamate [NMDA] receptor subunit 3B (GRIN3B, O60391); Sodium channel protein type 10 subunit alpha (SCN10A, Q9Y5Y9); Sodium channel subunit beta-1 (SCN1B, Q07699); Potassium voltage-gated channel subfamily D member 2 (KCND2, Q9NZV8); Kv channel-interacting protein 2 (KCNIP2, Q9NS61); Voltage-dependent P/Q-type calcium channel subunit alpha-1A (CACNA1A, O00555); Voltage-dependent L-type calcium channel subunit beta-1 (CACNB1, Q02641); Voltage-dependent calcium channel subunit alpha-2/delta-2 (CACNA2D2, Q9NY47); Voltage-dependent T-type calcium channel subunit alpha-1H (CACNA1H, O95180); Voltage-dependent T-type calcium channel subunit alpha-1G (CACNA1G, O43497)

Compounds and other labels in the diagram
Calcium; Mexiletine; Potassium; Sodium

References
PMID 30085587, PMID 31643962, PMID 25723511